Temuterkib mesylate (USAN)
KEGG drug D12060

[Properties]
Formula: C22H27N7O2S. CH4SO3
Exact mass: 549.1828
Mol weight: 549.6661

[Efficacy]
Antineoplastic

[Targets]
ERK

[Pathways of the targets]
Ras signaling pathway (hsa04014)
Pathways in cancer (hsa05200)

[Classification]
Target-based classification of drugs > Protein kinases > Serine/threonine kinases > CMGC group > ERK

[Comment]
Chemical structure group: DG03154

[Cross-references]
CAS: 2365171-00-0
